Tetrodotoxin
Callorhinchus milii, Comparative Toxicogenomics Database, MeSH D013779

Effects on cell and tissue processes:
- Tetrodotoxin inhibits the reaction [Nicotine results in increased vasodilation], in Aorta (PMID 17342492)
